A KEGG ortholog group

[Pathways]
- EGFR tyrosine kinase inhibitor resistance (map01521)
- Endocrine resistance (map01522)
- MAPK signaling pathway (map04010)
- ErbB signaling pathway (map04012)
- Ras signaling pathway (map04014)
- Rap1 signaling pathway (map04015)
- cGMP-PKG signaling pathway (map04022)
- cAMP signaling pathway (map04024)
- Chemokine signaling pathway (map04062)
- FoxO signaling pathway (map04068)
- Sphingolipid signaling pathway (map04071)
- Phospholipase D signaling pathway (map04072)
- Autophagy - animal (map04140)
- mTOR signaling pathway (map04150)
- PI3K-Akt signaling pathway (map04151)
- Apoptosis (map04210)
- Cellular senescence (map04218)
- Vascular smooth muscle contraction (map04270)
- Axon guidance (map04360)
- VEGF signaling pathway (map04370)
- Apelin signaling pathway (map04371)
- Focal adhesion (map04510)
- Cadherin signaling (map04519)
- Gap junction (map04540)
- Signaling pathways regulating pluripotency of stem cells (map04550)
- Neutrophil extracellular trap formation (map04613)
- C-type lectin receptor signaling pathway (map04625)
- JAK-STAT signaling pathway (map04630)
- Natural killer cell mediated cytotoxicity (map04650)
- T cell receptor signaling pathway (map04660)
- B cell receptor signaling pathway (map04662)
- Fc epsilon RI signaling pathway (map04664)
- Fc gamma R-mediated phagocytosis (map04666)
- Long-term potentiation (map04720)
- Neurotrophin signaling pathway (map04722)
- Serotonergic synapse (map04726)
- Long-term depression (map04730)
- Regulation of actin cytoskeleton (map04810)
- Insulin signaling pathway (map04910)
- GnRH signaling pathway (map04912)
- Progesterone-mediated oocyte maturation (map04914)
- Estrogen signaling pathway (map04915)
- Melanogenesis (map04916)
- Prolactin signaling pathway (map04917)
- Thyroid hormone signaling pathway (map04919)
- Oxytocin signaling pathway (map04921)
- Relaxin signaling pathway (map04926)
- Parathyroid hormone synthesis, secretion and action (map04928)
- GnRH secretion (map04929)
- Growth hormone synthesis, secretion and action (map04935)
- Alzheimer disease (map05010)
- Pathways of neurodegeneration - multiple diseases (map05022)
- Alcoholism (map05034)
- Salmonella infection (map05132)
- Tuberculosis (map05152)
- Hepatitis C (map05160)
- Hepatitis B (map05161)
- Human cytomegalovirus infection (map05163)
- Influenza A (map05164)
- Human papillomavirus infection (map05165)
- Kaposi sarcoma-associated herpesvirus infection (map05167)
- Human immunodeficiency virus 1 infection (map05170)
- Pathways in cancer (map05200)
- Proteoglycans in cancer (map05205)
- MicroRNAs in cancer (map05206)
- Chemical carcinogenesis - receptor activation (map05207)
- Chemical carcinogenesis - reactive oxygen species (map05208)
- Colorectal cancer (map05210)
- Renal cell carcinoma (map05211)
- Pancreatic cancer (map05212)
- Endometrial cancer (map05213)
- Glioma (map05214)
- Prostate cancer (map05215)
- Melanoma (map05218)
- Bladder cancer (map05219)
- Chronic myeloid leukemia (map05220)
- Acute myeloid leukemia (map05221)
- Non-small cell lung cancer (map05223)
- Breast cancer (map05224)
- Hepatocellular carcinoma (map05225)
- Gastric cancer (map05226)
- Central carbon metabolism in cancer (map05230)
- Choline metabolism in cancer (map05231)
- PD-L1 expression and PD-1 checkpoint pathway in cancer (map05235)

[Diseases]
- Dilated cardiomyopathy (H00294)
- Noonan syndrome and related disorders (H00523)
- Noonan syndrome (H01738)
- Leopard syndrome (H01984)

[Functional classification]
- KEGG Orthology (KO) > Brite Hierarchies > Protein families: metabolism > Protein kinases
- Enzymes > 2. Transferases > 2.7  Transferring phosphorus-containing groups > 2.7.11  Protein-serine/threonine kinases > 2.7.11.1  non-specific serine/threonine protein kinase
- Protein kinases > Serine/threonine kinases: TKL group > RAF family [OT]

Name of this ortholog: RAF proto-oncogene serine/threonine-protein kinase
KEGG ortholog K04366
Symbol: RAF1
EC: 2.7.11.1

[Genes in model organisms]
- Homo sapiens (human): RAF1
- Mus musculus (house mouse): Raf1
- Rattus norvegicus (rat): Raf1
- Danio rerio (zebrafish): raf1a, raf1b

[References]
- Bonner TI et al. The complete coding sequence of the human raf oncogene and the corresponding structure of the c-raf-1 gene. Nucleic Acids Res 14:1009-15 (1986) PMID:3003687
- Chen J et al. Raf-1 promotes cell survival by antagonizing apoptosis signal-regulating kinase 1 through a MEK-ERK independent mechanism. Proc Natl Acad Sci U S A 98:7783-8 (2001) doi:10.1073/pnas.141224398
